NOP56P3 (Homo sapiens): relations recorded in Comparative Toxicogenomics Database

NOP56P3 is affected by aristolochic acid A [PMID 33212167].